Organism: Homo sapiens

Regulation collected from pathway and interaction resources:
1. hsa-miR-31 targets the mRNA of [this gene product] [miRecords; PMID 20980827]
2. hsa-miR-31* targets the mRNA of [this gene product] [miRecords; PMID 20980827]

Intercellular roles and location: intracellular, transmembrane

Target: CCNJL
Identifier: Q8IV13
Protein name: Cyclin-J-like protein